Text mining of the figure suggests these Homo sapiens genes: PDK1, TSC2, TSC1, MTOR, RHEB, DEPTOR, MLST8, ULK1, TFEB

Caption: mTORC1 pathway and regulation. mTORC1 is activated by insulin. Insulin/Akt signaling inhibits TSC1/2, thereby permitting the activation of the GTP-binding protein, Rheb. Rheb is the proximal activator of mTORC1. AMPK inhibits mTORC1 activity through indirect and direct mechanisms, phosphorylating TSC1/2 and the Raptor regulatory component of mTORC1. (Other trophic factors and pathways beyond insulin/Akt and AMPK, not shown for simplicity, also regulate mTORC1). mTORC1 downstream targets include proteins involved the mRNA translation, 4E-BP1 and p70S6K1, and those involved in autophagy, such as the initiator of autophagy, ULK1, and the master regulator of lysosomal biogenesis, TFEB. By regulating the activity of these and other proteins, mTORC1 promotes protein synthesis, which is required for synaptogenesis, learning, and memory, but can also impair autophagy, leading to mitochondrial dysfunction and neurotoxic protein aggregation (Aβ, phospho-tau, α-synuclein, etc.). Black arrows and red lines respectively represent positive and negative regulation.
Paper: mTOR Mysteries: Nuances and Questions About the Mechanistic Target of Rapamycin in Neurodegeneration. Nicholas G. Norwitz, et al. Front Neurosci. 2020;14:775. PMC7438931, FIGURE 1
Pathway figure: mTORC1 pathway and regulation
